Truncations of AMER1 destabilize the destruction complex

Organism: Homo sapiens
Source: Reactome R-HSA-5467348

Parent pathway: Signaling by AMER1 mutants

AMER1/WTX is a known component of the destruction complex and interacts directly with beta-catenin through the C-terminal half (Major et al, 2007). siRNA depletion of AMER1 in mammalian cells stabilizes cellular beta-catenin levels and increases the expression of a beta-catenin-dependent reporter gene, suggesting that AMER1 is a tumor suppressor gene (Major et al, 2007; reviewed in Huff, 2011). Consistent with this, nonsense and missense mutations that truncate AMER1 and result in loss of the beta-catenin binding region have been identified in Wilms tumor, a pediatric kidney cancer (Ruteshouser et al, 2008; Wegert et al, 2009).
PMID: 19760609, 21248786, 18311776, 17510365

Steps:

Step 1: Truncated AMER1 mutants destabilize the destruction complex
AMER1/WTX is a known component of the destruction complex and interacts directly with beta-catenin through the C-terminal half (Major et al, 2007). siRNA depletion of AMER1 in mammalian cells stabilizes cellular beta-catenin levels and increases the expression of a beta-catenin-dependent reporter gene, suggesting that AMER1 is a tumor suppressor gene (Major et al, 2007; reviewed in Huff, 2011). Consistent with this, nonsense and missense mutations that truncate AMER1 and result in loss of the beta-catenin binding region have been identified in Wilms tumor, a pediatric kidney cancer (Ruteshouser et al, 2008; Wegert et al, 2009).
Inputs: GSK3B + PP2A + truncated AMER1 mutants + AXIN1 + K63polyUb-APC + CSNK1A1
Takes place in: cytosol
Where:
  PP2A = complex of PP2A regulatory subunit B56, PP2A-catalytic subunit C, PP2A-subunit A
  PP2A regulatory subunit B56 = any of PPP2R5A, PPP2R5B, PPP2R5D, PPP2R5C, PPP2R5E
  PP2A-catalytic subunit C = any of PPP2CA, PPP2CB
  PP2A-subunit A = any of PPP2R1A, PPP2R1B
  truncated AMER1 mutants = any of AMER1 R358*, AMER1 S210*, AMER1 R353*, AMER1 R497*
  K63polyUb-APC: with ubiquitinylated lysine
PMID: 19760609, 21248786, 18311776, 17510365

Members (14): AMER1, APC, AXIN1, CSNK1A1, GSK3B, PPP2CA, PPP2CB, PPP2R1A, PPP2R1B, PPP2R5A, PPP2R5B, PPP2R5C, PPP2R5D, PPP2R5E